L-leucine biosynthesis in Sordaria macrospora (strain ATCC MYA-333 / DSM 997 / K(L3346) / K-hell)

Class: Amino-acid biosynthesis

Sub-pathway: L-leucine from 3-methyl-2-oxobutanoate
Step 3 of 4: 3-isopropylmalate dehydrogenase, gene LEU1, UniProt Q6TWC4, EC 1.1.1.85
  (2R,3S)-3-isopropylmalate + NAD(+) = 4-methyl-2-oxopentanoate + CO2 + NADH [RHEA:32271]
  Cofactors: Mg(2+), Mn(2+)
  Location: Cytoplasm
